Pathway: tetrahydrofolate interconversion
Organism: Leifsonia xyli subsp. xyli (strain CTCB07)

Class: One-carbon metabolism

Member: Bifunctional protein FolD, gene folD (Lxx18630), UniProt Q6ADF1, EC 1.5.1.5, 3.5.4.9
  (6R)-5,10-methylene-5,6,7,8-tetrahydrofolate + NADP(+) = (6R)-5,10-methenyltetrahydrofolate + NADPH [RHEA:22812]
  (6R)-5,10-methenyltetrahydrofolate + H2O = (6R)-10-formyltetrahydrofolate + H(+) [RHEA:23700]
  Function: Catalyzes the oxidation of 5,10-methylenetetrahydrofolate to 5,10-methenyltetrahydrofolate and then the hydrolysis of 5,10-methenyltetrahydrofolate to 10-formyltetrahydrofolate.
  Evidence for the pathway: by sequence model
Member: Serine hydroxymethyltransferase, gene glyA (Lxx18640), UniProt Q6ADF0, EC 2.1.2.1
  (6R)-5,10-methylene-5,6,7,8-tetrahydrofolate + glycine + H2O = (6S)-5,6,7,8-tetrahydrofolate + L-serine [RHEA:15481]
  Cofactors: pyridoxal 5'-phosphate
  Location: Cytoplasm
  Evidence for the pathway: by sequence model
